Reaction: NH3 + NADH + Phenylpyruvate <-> L-Phenylalanine + NAD+ + H2O (SABIO-RK)

Lysinibacillus sphaericus: phenylalanine dehydrogenase (EC 1.4.1.20).
  - NH3 + NADH + Phenylpyruvate => L-Phenylalanine + NAD+ + H2O; rate law Michaelis-Menten; pH 8.6, 25 °C; kcat 113 ± 5.3 s^-1, concentration(NH3) 0.4 M, Km(Phenylpyruvate) 0.00037 ± 3.5e-05 M, kcat/Km(Phenylpyruvate) 3.05e+05 M^-1 s^-1, concentration(NADH) 0.0001 M